MNXR166463: reaction in the MetaNetX namespace

Reaction: AH2 (MNXM1105763) + echinenone (MNXM3591) + O2 (MNXM735438) = 4'-hydroxyechinenone (MNXM1368195) + A (MNXM35) + H2O (WATER)
Not balanced or not checked.
Compounds:
- AH2 (MNXM1105763; chebi:17499), H4*, charge 0, SMILES [H][*]([H])([H])[H]
- echinenone (MNXM3591; chebi:4746), C40H54O, charge 0, SMILES CC1=C(/C=C/C(C)=C/C=C/C(C)=C/C=C/C=C(C)/C=C/C=C(C)/C=C/C2=C(C)C(=O)CCC2(C)C)C(C)(C)CCC1
- O2 (MNXM735438; chebi:15379), O2, charge 0, SMILES O=O
- 4'-hydroxyechinenone (MNXM1368195; chebi:140610), C40H54O2, charge 0, SMILES CC1=C(/C=C/C(C)=C/C=C/C(C)=C/C=C/C=C(C)/C=C/C=C(C)/C=C/C2=C(C)C(O)CCC2(C)C)C(C)(C)CCC1=O
- A (MNXM35; chebi:13193), H4*, charge 0, SMILES [H][*]([H])([H])[H]
- H2O (WATER; mnx:WATER), H2O, charge 0, SMILES [H]O[H]

The same reaction in each source database:
- Rhea 26164: echinenone + AH2 + O2 = 4'-hydroxyechinenone + A + H2O
